ATP + dTMP = ADP + dTDP ( Pyrimidine Nucleotides and Nucleosides metabolism )
Source: INOH, through Pathway Commons. Organism: Homo sapiens.
Genes (1): DTYMK
Small molecules (4): ADP; ATP; dTDP; dTMP
Pathway Commons derived these pairs by rule from the database's reactions. Any PMIDs belong to those reactions, and may not test the pair. Where INOH names a whole class, such as kinases, every member is listed, tested or not.

Network:
- Each of dTMP, dTDP is consumed under control of DTYMK.
- dTMP is used to produce dTDP.
- dTDP is used to produce ATP, dTMP.
- DTYMK controls production of dTDP, dTMP.
- ADP reacts with dTDP.